MNXR117284: RXN-12006.c

Reaction: H(+) + N(6)-(3-O-phospho-D-erythrulosyl)-L-lysine residue + ADP = N(6)-(D-erythrulosyl)-L-lysine residue + ATP
Mass and charge balanced.
EC numbers: 2.7.1; 2.7.1.-

The same reaction in each source database:
- MetaCyc RXN-12006: a [protein]-N6-D-erythrulosyl-L-lysine + ATP = a [protein]-N6-(O3)-phospho-D-erythrulosyl-L-lysine + ADP + H+
- ModelSEED rxn22308 (RXN-12006.c): ATP + Protein-erythrulosamines = ADP + H+ + Protein-phospho-erythrulosamines
